The solid edges shows the known pathway, for sn-glycero-3-phosphocholine to threonine, containing 11 reactions, ranked third in our results
Finding metabolic pathways using atom tracking. Allison P. Heath, et al. Bioinformatics. 2010 Jun 15;26(12):1548-1555. PMC2881407, F2

The solid edges shows the known pathway, for sn-glycero-3-phosphocholine to threonine, containing 11 reactions, ranked third in our results. The dashed edges show how the shortest pathway containing 10 reactions differs. Compound nodes are ovals, mapping nodes are boxes and reactions are diamonds.
